Aprindine
Homo sapiens, Comparative Toxicogenomics Database, MeSH D001073

Aprindine results in increased activity of protein:
- ACE2 (PMID 21859683)

Aprindine results in decreased expression of protein:
- CAT (PMID 1937386)

Aprindine results in decreased activity of protein:
- KCNH2 (PMID 28551711)

Interactions in context:
- KCNQ1 gene affects the susceptibility to Aprindine (PMID 15028050)
